ZNF343 (Homo sapiens): relations recorded in Comparative Toxicogenomics Database

ZNF343 is affected by (+)-catechin [PMID 24763279]; Arsenic [PMID 21291286, 25304211]; MeIQx [PMID 20816883]; all-trans-retinoic acid [PMID 33167477]; amphotericin B [PMID 28534445]; arsenite(3-) [PMID 23974009]; benzo[a]pyrene [PMID 27901495]; copper(II) sulfate [PMID 19549813]; ethyl methanesulfonate [PMID 23649840]; formaldehyde [PMID 20655997]; hydrogen peroxide [PMID 20044591]; leflunomide [PMID 28988120]; methyl methanesulfonate [PMID 23649840]; nickel sulfate [PMID 22714537]; sodium arsenite [PMID 22714537, 28589171]; sunitinib [PMID 31533062]; temozolomide [PMID 31758290]; urethane [PMID 28818685].